Curated chemical-gene interactions, Comparative Toxicogenomics Database (part 12 of 18)
Organism: Homo sapiens

- Erythropoietin inhibits the reaction [the compound results in increased cell death], in Myocytes, Cardiac, Cell Line (PMID 28456571)
- [Estradiol results in increased susceptibility to the compound] which results in increased cell death, in MCF-7 Cells (PMID 28323900)
- [Hydrogen Peroxide results in increased cellular response to hydrogen peroxide] affects the reaction [the compound results in increased cell death], in Kidney, Cell Line, Tumor (PMID 26519223)
- LCS101 inhibits the reaction [the compound results in increased cell death], in Breast, Epithelial Cells, Cell Line (PMID 25333773)
- LCS101 inhibits the reaction [the compound results in increased cell death], in Prostate, Epithelial Cells, Cell Line (PMID 25333773)
- LCS101 promotes the reaction [the compound results in increased cell death], in Cell Line, Tumor (PMID 25333773)
- MIR760 mRNA promotes the reaction [the compound results in increased cell death], in Hepatocytes, Cell Line, Tumor (PMID 29968951)
- [MIR760 mRNA results in increased susceptibility to the compound] which results in increased cell death, in Hepatocytes, Cell Line, Tumor (PMID 29968951)
- Morphine inhibits the reaction [the compound results in increased cell death], in Brain, Cell Line, Tumor (PMID 17542780)
- N-(4-(2-amino-3-chloropyridin-4-yloxy)-3-fluorophenyl)-4-ethoxy-1-(4-fluorophenyl)-2-oxo-1,2-dihydropyridine-3-carboxamide inhibits the reaction [the compound results in increased cell death], in Breast, Cell Line, Tumor (PMID 24444656)
- Naloxone inhibits the reaction [Morphine inhibits the reaction [the compound results in increased cell death]], in Brain, Cell Line, Tumor (PMID 17542780)
- N-alpha-(2-carboxyl)benzoyl-N5-(2-chloro-1-iminoethyl)ornithine amide promotes the reaction [the compound results in increased cell death], in HL-60 Cells (PMID 21882827)
- N-alpha-(2-carboxyl)benzoyl-N5-(2-fluoro-1-iminoethyl)ornithine amide promotes the reaction [the compound results in increased cell death], in HL-60 Cells (PMID 21882827)
- N-(N-(3,5-difluorophenacetyl)alanyl)phenylglycine tert-butyl ester promotes the reaction [the compound results in increased cell death], in Hepatocytes, Cell Line, Tumor (PMID 29968951)
- [N-(N-(3,5-difluorophenacetyl)alanyl)phenylglycine tert-butyl ester results in increased susceptibility to the compound] which results in increased cell death, in Hepatocytes, Cell Line, Tumor (PMID 29968951)
- Pertussis Toxin inhibits the reaction [Morphine inhibits the reaction [the compound results in increased cell death]], in Brain, Cell Line, Tumor (PMID 17542780)
- pyrvinium inhibits the reaction [belinostat inhibits the reaction [the compound results in increased cell death]], in Cell Line, Tumor (PMID 23671600)
- Quercetin promotes the reaction [the compound results in increased cell death], in Breast, Cell Line, Tumor (PMID 18655187)
- [RELA protein affects the susceptibility to the compound] which results in increased cell death, in MCF-7 Cells (PMID 28987325)
- sabeluzole inhibits the reaction [[the compound co-treated with Tretinoin] results in increased cell death], in Cell Line, Tumor (PMID 9131769)
- SIRT1 protein affects the reaction [the compound results in increased cell death], in Myocytes, Cardiac, Cell Line (PMID 28456571)
- [Tacrolimus results in increased susceptibility to the compound] which results in increased cell death, in Larynx, Cell Line, Tumor (PMID 7579561)
- [Tretinoin co-treated with the compound] results in increased cell death, in HL-60 Cells (PMID 27368152)
- trichostatin A inhibits the reaction [[Estradiol results in increased susceptibility to the compound] which results in increased cell death], in MCF-7 Cells (PMID 28323900)
- [Verapamil results in increased susceptibility to the compound] which results in increased cell death, in MCF-7 Cells (PMID 28987325)
- [Vitamin K 3 analog co-treated with the compound] results in decreased cell death, in Lung, Cell Line (PMID 29141199)
- [Vitamin K 3 analog co-treated with the compound] results in increased cell death, in A549 Cells (PMID 29141199)
- [2-(1-hydroxy-4-oxocyclohexa-2,5-dienyl)pyran-4-one results in increased susceptibility to the compound] which results in decreased cell growth, in MCF-7 Cells (PMID 28987325)
- 3-(2,4-dichloro-5-methoxyphenyl)-2-sulfanyl-4(3H)-quinazolinone inhibits the reaction [the compound results in decreased cell growth], in Heart Ventricles, Myocytes, Cardiac, Cell Line (PMID 29729358)
- [Ascorbic Acid co-treated with the compound] results in decreased cell growth, in Prostate, Cell Line, Tumor (PMID 23212659)
- [Ascorbic Acid co-treated with the compound] results in decreased cell growth, in A549 Cells (PMID 23212659)
- [Ascorbic Acid co-treated with the compound] results in decreased cell growth, in Colon, Cell Line, Tumor (PMID 23212659)
- [Ascorbic Acid co-treated with the compound] results in decreased cell growth, in Bone and Bones, Cell Line, Tumor (PMID 23212659)
- the compound promotes the reaction [(E)-2-((2-(benzo(d)thiazol-2-yl)hydrazono)methyl)-4-nitrophenol results in decreased cell growth], in Stomach, Cell Line, Tumor (PMID 30107152)
- the compound promotes the reaction [Ribavirin results in decreased cell growth], in Hepatocytes, Cell Line, Tumor (PMID 29112301)
- the compound promotes the reaction [Ribavirin results in decreased cell growth], in Hep G2 Cells (PMID 29112301)
- the compound results in decreased cell growth, in Prostate, Cell Line, Tumor (PMID 23212659)
- the compound results in decreased cell growth, in A549 Cells (PMID 23212659)
- the compound results in decreased cell growth, in Heart, Cells, Cultured (PMID 29803840)
- the compound results in decreased cell growth, in Hepatocytes, Cell Line, Tumor (PMID 29112301)
- the compound results in decreased cell growth, in Hep G2 Cells (PMID 29112301)
- the compound results in decreased cell growth, in Breast, Cell Line, Tumor (PMID 29341321)
- the compound results in decreased cell growth, in Stomach, Cell Line, Tumor (PMID 30107152)
- the compound results in decreased cell growth, in Heart Ventricles, Myocytes, Cardiac, Cell Line (PMID 29729358)
- the compound results in decreased cell growth, in Blood, Cell Line, Tumor (PMID 30316766)
- the compound results in decreased cell growth, in Bone and Bones, Cell Line, Tumor (PMID 36503300)
- (E)-2-((2-(benzo(d)thiazol-2-yl)hydrazono)methyl)-4-nitrophenol promotes the reaction [the compound results in decreased cell growth], in Stomach, Cell Line, Tumor (PMID 30107152)
- [germacrone results in increased susceptibility to the compound] which results in decreased cell growth, in K562 Cells (PMID 29655913)
- HIF1A protein affects the reaction [IL6 protein inhibits the reaction [the compound results in decreased cell growth]], in Breast, Cell Line, Tumor (PMID 29341321)
- IL6 protein inhibits the reaction [the compound results in decreased cell growth], in Breast, Cell Line, Tumor (PMID 29341321)
- Ivermectin promotes the reaction [the compound results in decreased cell growth], in Bone and Bones, Cell Line, Tumor (PMID 36503300)
- MitoTEMPO inhibits the reaction [the compound results in decreased cell growth], in Heart Ventricles, Myocytes, Cardiac, Cell Line (PMID 29729358)
- Ribavirin promotes the reaction [the compound results in decreased cell growth], in Hepatocytes, Cell Line, Tumor (PMID 29112301)
- Ribavirin promotes the reaction [the compound results in decreased cell growth], in Hep G2 Cells (PMID 29112301)
- the compound results in increased cell killing, in Breast, Cell Line, Tumor (PMID 21567185)
- IC486241 promotes the reaction [the compound results in increased cell killing], in Breast, Cell Line, Tumor (PMID 21567185)
- [AKR1B10 protein results in decreased susceptibility to the compound] which results in increased cell migration, in Stomach, Cell Line, Tumor (PMID 25686905)
- [the compound co-treated with cordycepin] results in decreased cell migration, in Brain, Cell Line, Tumor (PMID 35186504)
- [the compound co-treated with ZH-2 compound] results in decreased cell migration, in MCF-7 Cells (PMID 26701723)
- the compound results in decreased cell migration, in MCF-7 Cells (PMID 26701723)
- Oleanolic Acid inhibits the reaction [[AKR1B10 protein results in decreased susceptibility to the compound] which results in increased cell migration], in Stomach, Cell Line, Tumor (PMID 25686905)
- [ZH-2 compound results in increased susceptibility to the compound] which results in decreased cell migration, in MCF-7 Cells (PMID 26701723)
- the compound results in decreased cell morphogenesis, in Pluripotent Stem Cells, Myocytes, Cardiac (PMID 29385562)
- 1-cyclohexyl-4-(3-(5-methoxy-1,2,3,4-tetrahydro-naphthalen-1-yl)-propyl)-piperazine promotes the reaction [the compound results in decreased cell population proliferation], in MCF-7 Cells (PMID 16891467)
- 3,5-dihydroxy-4'-methoxystilbene inhibits the reaction [Oxygen deficiency inhibits the reaction [the compound results in decreased cell population proliferation]], in MCF-7 Cells (PMID 24975222)
- 3-methylquercetin promotes the reaction [the compound results in decreased cell population proliferation], in Stomach, Cell Line, Tumor (PMID 22992727)
- 4-(4-((5-(4,5-dimethyl-2-nitrophenyl)-2-furanyl)methylene)-4,5-dihydro-3-methyl-5-oxo-1H-pyrazol-1-yl)benzoic acid promotes the reaction [the compound results in decreased cell population proliferation], in Bone and Bones, Cell Line, Tumor (PMID 26170237)
- [ABCB1 protein affects the susceptibility to the compound] which affects cell population proliferation, in MCF-7 Cells (PMID 25824409)
- BIRC5 protein affects the reaction [the compound affects the reaction [[gambogic acid affects the reaction [ABCB1 protein affects the susceptibility to the compound]] which affects cell population proliferation]], in MCF-7 Cells (PMID 25824409)
- [bisphenol A results in increased cell population proliferation] which results in decreased susceptibility to the compound, in Nasopharynx, Cell Line, Tumor (PMID 32360864)
- [BRD4 mutant form co-treated with the compound] results in decreased cell population proliferation, in Bone and Bones, Tumor Cells, Cultured (PMID 25944566)
- CBR1 mutant form inhibits the reaction [Oxygen deficiency inhibits the reaction [the compound results in decreased cell population proliferation]], in MCF-7 Cells (PMID 24975222)
- Decitabine affects the reaction [[Hydrogen Peroxide results in increased cellular response to hydrogen peroxide] affects the reaction [the compound results in decreased cell population proliferation]], in Kidney, Cell Line, Tumor (PMID 26519223)
- Decitabine promotes the reaction [the compound results in decreased cell population proliferation], in Kidney, Cell Line, Tumor (PMID 26519223)
- Diethylhexyl Phthalate inhibits the reaction [[the compound affects regulation of cellular response to drug] which results in decreased cell population proliferation], in MCF-7 Cells (PMID 34801851)
- Diethylhexyl Phthalate inhibits the reaction [[the compound affects regulation of cellular response to drug] which results in decreased cell population proliferation], in MDA-MB-231 Cells (PMID 34801851)
- [Disulfiram co-treated with cupric chloride] promotes the reaction [the compound results in decreased cell population proliferation], in HL-60 Cells (PMID 21911303)
- [the compound affects regulation of cellular response to drug] which results in decreased cell population proliferation, in MCF-7 Cells (PMID 34801851)
- [the compound affects regulation of cellular response to drug] which results in decreased cell population proliferation, in MDA-MB-231 Cells (PMID 34801851)
- the compound affects the reaction [[gambogic acid affects the reaction [ABCB1 protein affects the susceptibility to the compound]] which affects cell population proliferation], in MCF-7 Cells (PMID 25824409)
- [the compound binds to TF protein] which results in decreased cell population proliferation, in K562 Cells (PMID 24998637)
- [the compound binds to TF protein] which results in decreased cell population proliferation, in Erythrocytes, Cell Line, Tumor (PMID 24998637)
- [the compound co-treated with cordycepin] results in decreased cell population proliferation, in Brain, Cell Line, Tumor (PMID 35186504)
- the compound promotes the reaction [Bortezomib results in decreased cell population proliferation], in Jurkat Cells (PMID 20193325)
- the compound promotes the reaction [cerivastatin results in decreased cell population proliferation], in Plasma Cells, Cell Line, Tumor (PMID 15705602)
- the compound promotes the reaction [Decitabine results in decreased cell population proliferation], in Kidney, Cell Line, Tumor (PMID 26519223)
- the compound promotes the reaction [Lovastatin results in decreased cell population proliferation], in Ovary, Cell Line, Tumor (PMID 20298590)
- the compound promotes the reaction [Melatonin results in decreased cell population proliferation], in Hep G2 Cells (PMID 20333787)
- the compound promotes the reaction [Plant Extracts results in decreased cell population proliferation], in HT29 Cells (PMID 25056133)
- the compound promotes the reaction [Quercetin results in decreased cell population proliferation], in K562 Cells (PMID 25339540)
- the compound promotes the reaction [Ribavirin results in decreased cell population proliferation], in Hepatocytes, Cell Line, Tumor (PMID 29112301)
- the compound promotes the reaction [Ribavirin results in decreased cell population proliferation], in Hep G2 Cells (PMID 29112301)
- the compound promotes the reaction [teriflunomide results in decreased cell population proliferation], in Plasma Cells, Cell Line, Tumor (PMID 19174558)
- the compound results in decreased cell population proliferation, in Colon, Tumor Cells, Cultured (PMID 9359698)
- the compound results in decreased cell population proliferation, in Brain, Cell Line, Tumor (PMID 17542780)
- the compound results in decreased cell population proliferation, in Cell Line, Tumor (PMID 15728126)
- the compound results in decreased cell population proliferation, in Breast, Cell Line, Tumor (PMID 16044032, 22751436, 24161697)
- the compound results in decreased cell population proliferation, in HL-60 Cells (PMID 21882827, 21911303, 27368152)
- the compound results in decreased cell population proliferation, in MCF-7 Cells (PMID 16891467, 24161697, 24975222)
- the compound results in decreased cell population proliferation, in Monocytes, Cells, Cultured (PMID 24998637)
- the compound results in decreased cell population proliferation, in Prostate, Cell Line, Tumor (PMID 23794209, 27769712)
- the compound results in decreased cell population proliferation, in Bone and Bones, Cell Line, Tumor (PMID 26170237, 28756149)
- the compound results in decreased cell population proliferation, in Bone and Bones, Tumor Cells, Cultured (PMID 25944566)
- the compound results in decreased cell population proliferation, in Lung, Cell Line, Tumor (PMID 27163855, 28756149)
- the compound results in decreased cell population proliferation, in Breast, Cell Line (PMID 27163855)
- the compound results in decreased cell population proliferation, in Stomach, Cell Line, Tumor (PMID 22992727, 28756149)
- the compound results in decreased cell population proliferation, in Prostate, Cell Line, Transformed (PMID 27769712)
- the compound results in decreased cell population proliferation, in Ovary, Cell Line, Tumor (PMID 27780733, 28756149)
- the compound results in decreased cell population proliferation, in Jurkat Cells (PMID 28756149)
- the compound results in decreased cell population proliferation, in Blood, Cell Line, Tumor (PMID 28756149)
- the compound results in decreased cell population proliferation, in A549 Cells (PMID 26025680, 28756149)
- the compound results in decreased cell population proliferation, in HT29 Cells (PMID 28756149)
- the compound results in decreased cell population proliferation, in Colon, Cell Line, Tumor (PMID 25605917, 28756149)
- the compound results in decreased cell population proliferation, in HeLa Cells (PMID 28756149)
- the compound results in decreased cell population proliferation, in Skin, Fibroblasts (PMID 28756149)
- the compound results in decreased cell population proliferation, in Kidney, Cell Line, Tumor (PMID 26519223)
- the compound results in decreased cell population proliferation, in Hepatocytes, Cell Line, Tumor (PMID 29112301)
- the compound results in decreased cell population proliferation, in Hep G2 Cells (PMID 29112301)
- the compound results in decreased cell population proliferation, in HCT116 Cells (PMID 36634904)
- [gambogic acid affects the reaction [ABCB1 protein affects the susceptibility to the compound]] which affects cell population proliferation, in MCF-7 Cells (PMID 25824409)
- [Hydrogen Peroxide results in increased cellular response to hydrogen peroxide] affects the reaction [the compound results in decreased cell population proliferation], in Kidney, Cell Line, Tumor (PMID 26519223)
- [(+)-JQ1 compound co-treated with the compound] results in decreased cell population proliferation, in Bone and Bones, Tumor Cells, Cultured (PMID 25944566)
- KDM8 protein affects the reaction [the compound results in decreased cell population proliferation], in A549 Cells (PMID 26025680)
- Morphine inhibits the reaction [the compound results in decreased cell population proliferation], in Brain, Cell Line, Tumor (PMID 17542780)
- MT3 mutant form promotes the reaction [the compound results in decreased cell population proliferation], in Prostate, Cell Line, Tumor (PMID 23794209)
- MT3 protein inhibits the reaction [the compound results in decreased cell population proliferation], in Prostate, Cell Line, Tumor (PMID 23794209)
- Naloxone inhibits the reaction [Morphine inhibits the reaction [the compound results in decreased cell population proliferation]], in Brain, Cell Line, Tumor (PMID 17542780)
- N-alpha-(2-carboxyl)benzoyl-N5-(2-chloro-1-iminoethyl)ornithine amide promotes the reaction [the compound results in decreased cell population proliferation], in HL-60 Cells (PMID 21882827)
- N-alpha-(2-carboxyl)benzoyl-N5-(2-fluoro-1-iminoethyl)ornithine amide promotes the reaction [the compound results in decreased cell population proliferation], in HL-60 Cells (PMID 21882827)
- Oxygen deficiency inhibits the reaction [the compound results in decreased cell population proliferation], in MCF-7 Cells (PMID 24975222)
- palbociclib inhibits the reaction [the compound results in decreased cell population proliferation], in Breast, Cell Line, Tumor (PMID 22751436)
- PB28 compound promotes the reaction [the compound results in decreased cell population proliferation], in MCF-7 Cells (PMID 16891467)
- Pertussis Toxin inhibits the reaction [Morphine inhibits the reaction [the compound results in decreased cell population proliferation]], in Brain, Cell Line, Tumor (PMID 17542780)
- POLH protein promotes the reaction [the compound results in decreased cell population proliferation], in HCT116 Cells (PMID 36634904)
- pyrrolidine dithiocarbamic acid promotes the reaction [the compound results in decreased cell population proliferation], in Colon, Tumor Cells, Cultured (PMID 9359698)
- RB1 protein affects the reaction [palbociclib inhibits the reaction [the compound results in decreased cell population proliferation]], in Breast, Cell Line, Tumor (PMID 22751436)
- Resveratrol inhibits the reaction [Oxygen deficiency inhibits the reaction [the compound results in decreased cell population proliferation]], in MCF-7 Cells (PMID 24975222)
- Resveratrol promotes the reaction [the compound results in decreased cell population proliferation], in MCF-7 Cells (PMID 24161697)
- Ribavirin promotes the reaction [the compound results in decreased cell population proliferation], in Hepatocytes, Cell Line, Tumor (PMID 29112301)
- Ribavirin promotes the reaction [the compound results in decreased cell population proliferation], in Hep G2 Cells (PMID 29112301)
- [Tretinoin co-treated with the compound] results in decreased cell population proliferation, in HL-60 Cells (PMID 27368152)
- Verapamil promotes the reaction [1-cyclohexyl-4-(3-(5-methoxy-1,2,3,4-tetrahydro-naphthalen-1-yl)-propyl)-piperazine promotes the reaction [the compound results in decreased cell population proliferation]], in MCF-7 Cells (PMID 16891467)
- Verapamil promotes the reaction [the compound results in decreased cell population proliferation], in MCF-7 Cells (PMID 16891467)
- Verapamil promotes the reaction [PB28 compound promotes the reaction [the compound results in decreased cell population proliferation]], in MCF-7 Cells (PMID 16891467)
- Vitamin E promotes the reaction [the compound results in decreased cell population proliferation], in Colon, Tumor Cells, Cultured (PMID 9359698)
- 2-(2'-(5-ethyl-3,4-diphenyl-1H-pyrazol-1-yl)biphenyl-3-yloxy)acetic acid inhibits the reaction [the compound results in decreased cellular metabolic process], in Kidney Tubules, Proximal, Epithelial Cells, Cell Line, Transformed (PMID 39922518)
- [27-hydroxycholesterol results in decreased susceptibility to the compound] inhibits the reaction [the compound results in decreased cellular metabolic process], in Hep G2 Cells (PMID 33880675)
- 3-methyladenine inhibits the reaction [the compound results in decreased cellular metabolic process], in Myocytes, Cardiac, Cell Line (PMID 37062353)
- 5-(3,4,5-trimethoxybenzoyl)-4-methyl-2-(p-tolyl)imidazole promotes the reaction [the compound results in decreased cellular metabolic process], in Caco-2 Cells (PMID 31682804)
- [5-(3,4,5-trimethoxybenzoyl)-4-methyl-2-(p-tolyl)imidazole results in increased susceptibility to the compound] which results in decreased cellular metabolic process, in Caco-2 Cells (PMID 31682804)
- ABCB1 protein inhibits the reaction [the compound results in decreased cellular metabolic process], in Ovary, Cell Line, Tumor (PMID 33009882)
- ABCB1 protein inhibits the reaction [Ursolic Acid promotes the reaction [the compound results in decreased cellular metabolic process]], in Ovary, Cell Line, Tumor (PMID 33009882)
- Amlodipine promotes the reaction [the compound results in decreased cellular metabolic process], in Stomach, Cell Line, Tumor (PMID 33771646)
- artenimol affects the reaction [TP53 protein mutant form inhibits the reaction [the compound results in decreased cellular metabolic process]], in Liver, Cell Line, Tumor (PMID 31976328)
- ATG7 protein affects the reaction [the compound results in decreased cellular metabolic process], in Myocytes, Cardiac, Cell Line (PMID 37062353)
- BAG2 protein inhibits the reaction [the compound results in decreased cellular metabolic process], in Myocytes, Cardiac, Cell Line, Transformed (PMID 39442788)
- [Bortezomib co-treated with Chloroquine] promotes the reaction [the compound results in decreased cellular metabolic process], in Breast, Cell Line, Tumor (PMID 30482226)
- BRF1 protein affects the reaction [the compound results in decreased cellular metabolic process], in Hep G2 Cells (PMID 31645432)
- [butylbenzyl phthalate co-treated with the compound] results in decreased cellular metabolic process, in MCF-7 Cells (PMID 27129165)
- [butylbenzyl phthalate co-treated with the compound] results in decreased cellular metabolic process, in MCF-7 Cells, Side-Population Cells (PMID 27129165)
- [Cannabidiol co-treated with the compound] results in decreased cellular metabolic process, in Jurkat Cells (PMID 28392768)
- CCAR1 protein affects the reaction [the compound results in decreased cellular metabolic process], in Breast, Cell Line, Tumor (PMID 30769864, 32024692)
- CCAR1 protein affects the reaction [the compound results in decreased cellular metabolic process], in HeLa Cells (PMID 30769864)
- cibinetide inhibits the reaction [the compound results in decreased cellular metabolic process], in Hep G2 Cells (PMID 32335150)
- cibinetide inhibits the reaction [the compound results in decreased cellular metabolic process], in Gingiva, Fibroblasts, Cell Line (PMID 32335150)
- CUL2 protein affects the reaction [the compound results in decreased cellular metabolic process], in Hep G2 Cells (PMID 31645432)
- [Cyclosporine results in increased susceptibility to the compound] which results in decreased cellular metabolic process, in Ovary, Cell Line, Tumor (PMID 34856211)
- [dimethyl sulfone co-treated with the compound] results in decreased cellular metabolic process, in Endometrium, Cell Line, Tumor (PMID 32562081)
- dimethyl sulfone promotes the reaction [the compound results in decreased cellular metabolic process], in Endometrium, Cell Line, Tumor (PMID 32562081)
- dimethyl sulfone promotes the reaction [the compound results in increased cellular metabolic process], in Endometrium, Cell Line, Tumor (PMID 32562081)
- the compound affects cellular metabolic process, in A549 Cells (PMID 35218280)
- [the compound co-treated with Cannabidiol] results in decreased cellular metabolic process, in Endometrium, Cell Line, Tumor (PMID 32751388)
- [the compound co-treated with Melatonin] results in decreased cellular metabolic process, in Caco-2 Cells (PMID 33507000)
- [the compound co-treated with Oleanolic Acid] results in decreased cellular metabolic process, in Pancreas, Cell Line, Tumor (PMID 37345903)
- [the compound co-treated with tanshinone] results in decreased cellular metabolic process, in MCF-7 Cells (PMID 32886829)
- the compound inhibits the reaction [KLF5 protein results in increased cellular metabolic process], in Thyroid Gland, Cell Line, Tumor (PMID 32173973)
- the compound inhibits the reaction [pectolinarigenin results in decreased cellular metabolic process], in Urinary Bladder, Cell Line, Tumor (PMID 37393350)
- the compound promotes the reaction [dimethyl sulfone results in increased cellular metabolic process], in Endometrium, Cell Line, Tumor (PMID 32562081)
- the compound promotes the reaction [Disulfiram results in decreased cellular metabolic process], in MCF-7 Cells (PMID 34182011)
- the compound promotes the reaction [Disulfiram results in decreased cellular metabolic process], in Breast, Cell Line, Tumor (PMID 34182011)
- the compound promotes the reaction [Loperamide results in decreased cellular metabolic process], in Breast, Cell Line, Tumor (PMID 34719826)
- the compound promotes the reaction [piperlongumine results in decreased cellular metabolic process], in Bone and Bones, Cell Line, Tumor (PMID 35085581)
- the compound results in decreased cellular metabolic process, in MCF-7 Cells (PMID 26701723, 27129165, 30581319)
- the compound results in decreased cellular metabolic process, in Hep G2 Cells (PMID 19655762, 31479713, 31645432)
- the compound results in decreased cellular metabolic process, in Liver, Cell Line, Tumor (PMID 31976328)
- the compound results in decreased cellular metabolic process, in Breast, Cell Line, Tumor (PMID 30482226, 30769864, 32024692)
- the compound results in decreased cellular metabolic process, in Caco-2 Cells (PMID 31682804, 33507000)
- the compound results in decreased cellular metabolic process, in HeLa Cells (PMID 27922187, 30769864)
- the compound results in decreased cellular metabolic process, in Gingiva, Fibroblasts, Cell Line (PMID 32335150)
- the compound results in decreased cellular metabolic process, in Pluripotent Stem Cells, Myocytes, Cardiac, Cell Line (PMID 32185414)
- the compound results in decreased cellular metabolic process, in Cervix Uteri, Cell Line, Tumor (PMID 27922187)
- the compound results in decreased cellular metabolic process, in Jurkat Cells (PMID 28392768, 35803438)
- the compound results in decreased cellular metabolic process, in Breast, Tumor Cells, Cultured (PMID 26701723)
- the compound results in decreased cellular metabolic process, in Ovary, Cell Line, Tumor (PMID 33009882)
- the compound results in decreased cellular metabolic process, in Stomach, Cell Line, Tumor (PMID 33771646)
- the compound results in decreased cellular metabolic process, in Endometrium, Cell Line, Tumor (PMID 32562081)
- the compound results in decreased cellular metabolic process, in Myocytes, Cardiac, Cell Line (PMID 37062353)
- the compound results in decreased cellular metabolic process, in T-Lymphocytes, Cell Line, Tumor (PMID 35803438)
- the compound results in decreased cellular metabolic process, in A549 Cells (PMID 35478211)
- the compound results in decreased cellular metabolic process, in Human Umbilical Vein Endothelial Cells, Cell Line (PMID 35524977)
- the compound results in decreased cellular metabolic process, in Hepatocytes, Cell Line, Tumor (PMID 36576707)
- the compound results in decreased cellular metabolic process, in Brain, Cell Line, Tumor (PMID 36804490)
- the compound results in decreased cellular metabolic process, in MCF-7 Cells, Intracellular Space (PMID 18164200)
- the compound results in decreased cellular metabolic process, in Myocytes, Cardiac, Cells, Cultured (PMID 39427782)
- the compound results in decreased cellular metabolic process, in Pancreas, Cell Line, Tumor (PMID 37345903)
- the compound results in decreased cellular metabolic process, in Myocytes, Cardiac, Cell Line, Transformed (PMID 39442788)
- the compound results in decreased cellular metabolic process, in Bone and Bones, Cell Line, Tumor (PMID 36503300)
- the compound results in decreased cellular metabolic process, in MDA-MB-231 Cells (PMID 38830565)
- the compound results in decreased cellular metabolic process, in Stomach, Mucous Membrane, Cell Line (PMID 36564854)
- the compound results in decreased cellular metabolic process, in Fibroblasts, Cell Line (PMID 36564854)
- the compound results in decreased cellular metabolic process, in Kidney Tubules, Proximal, Epithelial Cells, Cell Line, Transformed (PMID 39922518)
- the compound results in decreased cellular metabolic process, in MCF-7 Cells, Side-Population Cells (PMID 27129165)
- the compound results in increased cellular metabolic process, in Endometrium, Cell Line, Tumor (PMID 32562081)

Compound: Doxorubicin (MeSH D004317)
